Zpbp (MGI:MGI:1855701)
GO-CAM causal activity model. Organism: Mus musculus.

Annotated activities:
- Zpbp has no recorded molecular function [GO_REF:0000015]
- Zpbp acts causally upstream of or within binding of sperm to zona pellucida [PMID 21880732]
- Zpbp acts causally upstream of or within acrosome assembly [PMID 17664285]
Other statements:
- Zpbp (located in acrosomal vesicle) [PMID 17664285]
- Zpbp (located in cell body (part of sperm)) [PMID 21880732]
- Zpbp (part of zona pellucida receptor complex) [PMID 21880732]